Organism: Homo sapiens
Source: UniProt family, family

Members (7):
ECE1, ECE2, ECEL1, KEL, MME, MMEL1, PHEX

Category: Peptidase M13